Pathway: glycolate biosynthesis
Organism: Pseudomonas fluorescens (strain Pf0-1)

Class: Organic acid metabolism

Sub-pathway: glycolate from 2-phosphoglycolate
Step 1 of 1: Phosphoglycolate phosphatase, gene Pfl01_5119, UniProt Q3K5U8, EC 3.1.3.18
  2-phosphoglycolate + H2O = glycolate + phosphate [RHEA:14369]
  Cofactors: Mg(2+)
  Evidence for the pathway: by sequence model
